Pathway figure: The role of PLIP1 in TAG biosynthesis during development of wild-type (WT) and dgat1 seed
Paper: The Plastid Lipase PLIP1 Is Critical for Seed Viability in diacylglycerol acyltransferase1 Mutant Seed. Karanbir Aulakh, et al. Plant Physiol. 2019 Aug;180(4):1962-1974. PMC6670099, F10
Text mining of the figure suggests these Homo sapiens genes: FAS, LPCAT2, PC, LPA, DGAT1

Caption: The role of PLIP1 in TAG biosynthesis during development of wild-type (WT) and dgat1 seed. The top depicts an overview of TAG biosynthesis in wild-type seed; the bottom depicts the modified pathway in dgat1 seed. The bold arrows indicate increases in flux in the different seed. In wild-type seed, TAG is synthesized primarily through the acyl-CoA-dependent acylation of DAG by DGAT1. Polyunsaturated fatty acids (PUFA) are synthesized by FAD2 and FAD3 in the ER and incorporated into DAG through the action of PDCT. The plastid-localized lipase PLIP1 plays a minor role in the incorporation of PUFAs into PC by releasing 18:3 from 18:3/16:1-PG. In dgat1-1 seed, PDAT1 is responsible for the synthesis of TAG in the absence of DGAT1. Increased expression of the desaturases FAB2, FAD2, and FAD3 result in more polyunsaturated substrate for PDAT1. Upregulation of LPCAT2 also allows the regeneration of PC for the synthesis of TAG. In addition, PLIP1 is upregulated to increase the flow of 18:3 to PUFA-PC pool, thereby increasing the flux of PUFAs for incorporation into TAG via PDAT1.
